Reaction: NADH (MNXM10) + H(+) (MNXM1) + Eicosanal (MNXM51868) = eicosan-1-ol (MNXM32770) + NAD(+) (MNXM8)
Mass and charge balanced.

The same reaction in each source database:
- ModelSEED: NAD + 1-eicosanol = NADH + H+ + eicosanal

Names: alcohol dehydrogenase [NAD(P)+]; ALCOHOL-DEHYDROGENASE-NADP+-RXN.c.metaexp.CPD-7869_CPD-7882_NAD_NADH; alcohol dehydrogenase [NAD(P)]; alcohol:NAD(P)+ oxidoreductase; aldehyde reductase (NADPH/NADH); retinal reductase; alcohol dehydrogenase [NAD(P)(+)]
EC numbers: 1.1.1.71 (alcohol dehydrogenase [NAD(P)(+)])
Source identifiers: ModelSEED rxn36104
MetaNetX MNXR181433
